Transport systems of one family in the Transporter Classification Database (Holins).

The Bacillus morphognesis and germination protein; putative holin, YwcE (Real et al., 2005)
  Example: YwcE of Bacillus subtilis (P39603) [Firmicutes]
  Protein: ywcE (P39603) - Spore morphogenesis and germination protein YwcE - Bacillus subtilis (strain 168) - 3 TMS - Cell membrane / Multi-pass membrane protein
  PMIDs: 7934828, 9384377, 16159778

Uncharacterized protein
  Example: Uncharacterized protein of Bacillus clausii [Firmicutes]
  Protein: ywcE (Q5WG37) - Spore morphogenesis and germination protein YwcE - Shouchella clausii (strain KSM-K16) (Alkalihalobacillus clausii) - 3 TMS - Spore core membrane / Multi-pass membrane protein

Putative holin, YwcE
  Example: Putative holin of Bacillus amyloliquefaciens [Firmicute]
  Protein: H8XK38 - Spore morphogenesis and germination protein ywcE - Bacillus amyloliquefaciens subsp. plantarum YAU B9601-Y2 - 3 TMS

Putative holin of 98 aas and 3 TMSs
  Example: Putative holin of Pontibacillus halophilus
  Protein: WP_026800615 - WP_026800615.1 hypothetical protein - Pontibacillus halophilus - 3 TMS

Putative holin of 94 aas and 3 TMSs.
  Example: Holin of Aneurinibacillus aneurinilyticus
  Substrates: molecule
  Protein: U1YCE7 - Uncharacterized protein - Aneurinibacillus aneurinilyticus ATCC 12856 - 2 TMS

Putative holin
  Example: Putative holin of Halobacillus halophilus [Firmicutes]
  Protein: I0JPG6 - Uncharacterized protein - Halobacillus halophilus (strain ATCC 35676 / DSM 2266 / JCM 20832 / NBRC 102448/ NCIMB 2269) - 3 TMS

Putative holin of 97 aas and 3 TMSs
  Example: Holin of Lentibacillus amyloliquefaciens
  Substrates: protein polypeptide chain, molecule
  Protein: WP_068445074.1 - hypothetical protein - Lentibacillus amyloliquefaciens - 3 TMS

Name of this entry: The Bacillus Spore Morphogenesis and Germination Holin (BSH) Family (TC 1.E.23).